Protein: Mapkapk2 (MAP kinase-activated protein kinase 2)
Species: Mus musculus
Database: PhosphoSitePlus regulatory sites
Protein type: EC 2.7.11.1; KINASE; Kinase, protein; Protein kinase, CAMK; Protein kinase, Ser/Thr (non-receptor)
UniProt: P49138

Modified sites with a known effect (2):
- T208 phosphorylation: TSHNSLTtPCYTPYY | domain Pkinase | function: enzymatic activity, induced | PMID 7592979
- T320 phosphorylation: QSTKVPQtPLHTSRV | function: intracellular localization; enzymatic activity, induced | process: transcription, induced | note: induces immunosuppression | PMID 33504618; 7592979; 9628873
